Organism: Saccharomyces cerevisiae S288C
Source: Gene Ontology annotations (SGD)

Targets (1):
- YKT6 (S000001679), palmitoyltransferase YKT6: target of geranylgeranyltransferase type III activity, mutant phenotype, during or as part of protein targeting to membrane, autophagy, PMID 40049413; target of geranylgeranyltransferase type III activity, mutant phenotype, during or as part of protein targeting to membrane, fungal-type cell wall organization, PMID 40049413

Protein: ECM9
Regulator gene: S000001712, Ecm9p
